# Phospholipid-transporting ATPase 

Organism: Saccharomyces cerevisiae S288C

## Transport
Adenosine triphosphate [Extracellular Space] + Water [Extracellular Space] + LysoPC(14:0/0:0) [Extracellular Space] + Adenosine triphosphate [Extracellular Space] + Water [Extracellular Space] + LysoPC(16:0/0:0) [Extracellular Space] + Adenosine triphosphate [Extracellular Space] + Water [Extracellular Space] + LysoPC(10:0) [Extracellular Space] + Adenosine triphosphate [Extracellular Space] + Water [Extracellular Space] + LysoPC(16:1(9Z)/0:0) [Extracellular Space] + Adenosine triphosphate [Extracellular Space] + Water [Extracellular Space] + LysoPC(18:0/0:0) [Extracellular Space] + Adenosine triphosphate [Extracellular Space] + Water [Extracellular Space] + LysoPC(18:1(9Z)/0:0) [Extracellular Space] + Adenosine triphosphate [Extracellular Space] + Water [Extracellular Space] + LysoPC(20:4(5Z,8Z,11Z,14Z)/0:0) [Extracellular Space] => Adenosine diphosphate [Cytosol] + Phosphate [Cytosol] + LysoPC(14:0/0:0) [Cytosol] + Adenosine diphosphate [Cytosol] + Phosphate [Cytosol] + LysoPC(16:0/0:0) [Cytosol] + Adenosine diphosphate [Cytosol] + Phosphate [Cytosol] + LysoPC(10:0) [Cytosol] + Adenosine diphosphate [Cytosol] + Phosphate [Cytosol] + LysoPC(16:1(9Z)/0:0) [Cytosol] + Adenosine diphosphate [Cytosol] + Phosphate [Cytosol] + LysoPC(18:0/0:0) [Cytosol] + Adenosine diphosphate [Cytosol] + Phosphate [Cytosol] + LysoPC(18:1(9Z)/0:0) [Cytosol] + Adenosine diphosphate [Cytosol] + Phosphate [Cytosol] + LysoPC(20:4(5Z,8Z,11Z,14Z)/0:0) [Cytosol]; enzyme in Cell Membrane
Adenosine triphosphate [Extracellular Space] + Water [Extracellular Space] + LysoPE(14:0/0:0) [Extracellular Space] + Adenosine triphosphate [Extracellular Space] + Water [Extracellular Space] + LysoPE(16:0/0:0) [Extracellular Space] + Adenosine triphosphate [Extracellular Space] + Water [Extracellular Space] + LysoPE(10:0/0:0) [Extracellular Space] + Adenosine triphosphate [Extracellular Space] + Water [Extracellular Space] + LysoPE(16:1(9Z)/0:0) [Extracellular Space] + Adenosine triphosphate [Extracellular Space] + Water [Extracellular Space] + LysoPE(18:0/0:0) [Extracellular Space] + Adenosine triphosphate [Extracellular Space] + Water [Extracellular Space] + LysoPE(18:1(9Z)/0:0) [Extracellular Space] + Adenosine triphosphate [Extracellular Space] + Water [Extracellular Space] + LysoPE(20:4(5Z,8Z,11Z,14Z)/0:0) [Extracellular Space] => Adenosine diphosphate [Cytosol] + Phosphate [Cytosol] + LysoPE(14:0/0:0) [Cytosol] + Adenosine diphosphate [Cytosol] + Phosphate [Cytosol] + LysoPE(16:0/0:0) [Cytosol] + Adenosine diphosphate [Cytosol] + Phosphate [Cytosol] + LysoPE(10:0/0:0) [Cytosol] + Adenosine diphosphate [Cytosol] + Phosphate [Cytosol] + LysoPE(16:1(9Z)/0:0) [Cytosol] + Adenosine diphosphate [Cytosol] + Phosphate [Cytosol] + LysoPE(18:0/0:0) [Cytosol] + Adenosine diphosphate [Cytosol] + Phosphate [Cytosol] + LysoPE(18:1(9Z)/0:0) [Cytosol] + Adenosine diphosphate [Cytosol] + Phosphate [Cytosol] + LysoPE(20:4(5Z,8Z,11Z,14Z)/0:0) [Cytosol]; enzyme in Cell Membrane
Adenosine triphosphate [Extracellular Space] + Water [Cytosol] + Lyso-PS(14:0/0:0) [Cytosol] + Adenosine triphosphate [Extracellular Space] + Water [Cytosol] + Lyso-PS(16:0/0:0) [Cytosol] + Adenosine triphosphate [Extracellular Space] + Water [Cytosol] + Lyso-PS(10:0/0:0) [Cytosol] + Adenosine triphosphate [Extracellular Space] + Water [Cytosol] + Lyso-PS(16:1(9Z)/0:0) [Cytosol] + Adenosine triphosphate [Extracellular Space] + Water [Cytosol] + Lyso-PS(16:1(11Z)/0:0) [Cytosol] + Adenosine triphosphate [Extracellular Space] + Water [Cytosol] + Lyso-PS(18:0/0:0) [Cytosol] + Adenosine triphosphate [Extracellular Space] + Water [Cytosol] + Lyso-PS(18:1(9Z)/0:0) [Cytosol] + Adenosine triphosphate [Extracellular Space] + Water [Cytosol] + Lyso-PS(18:2(9Z,11Z)/0:0) [Cytosol] + Adenosine triphosphate [Extracellular Space] + Water [Cytosol] + Lyso-PS(20:4(5Z,8Z,11Z,14Z)/0:0) [Cytosol] => Adenosine diphosphate [Cytosol] + Phosphate [Cytosol] + Lyso-PS(14:0/0:0) [Cytosol] + Adenosine diphosphate [Cytosol] + Phosphate [Cytosol] + Lyso-PS(16:0/0:0) [Cytosol] + Adenosine diphosphate [Cytosol] + Phosphate [Cytosol] + Lyso-PS(10:0/0:0) [Cytosol] + Adenosine diphosphate [Cytosol] + Phosphate [Cytosol] + Lyso-PS(16:1(9Z)/0:0) [Cytosol] + Adenosine diphosphate [Cytosol] + Phosphate [Cytosol] + Lyso-PS(16:1(11Z)/0:0) [Cytosol] + Adenosine diphosphate [Cytosol] + Phosphate [Cytosol] + Lyso-PS(18:0/0:0) [Cytosol] + Adenosine diphosphate [Cytosol] + Phosphate [Cytosol] + Lyso-PS(18:1(9Z)/0:0) [Cytosol] + Adenosine diphosphate [Cytosol] + Phosphate [Cytosol] + Lyso-PS(18:2(9Z,11Z)/0:0) [Cytosol] + Adenosine diphosphate [Cytosol] + Phosphate [Cytosol] + Lyso-PS(20:4(5Z,8Z,11Z,14Z)/0:0) [Cytosol]; enzyme in Cell Membrane
Lyso-PI(14:0/0:0) [Extracellular Space] + Adenosine triphosphate [Cytosol] + Water [Cytosol] + Lyso-PI(16:0/0:0) [Extracellular Space] + Adenosine triphosphate [Cytosol] + Water [Cytosol] + Lyso-PI(10:0/0:0) [Extracellular Space] + Adenosine triphosphate [Cytosol] + Water [Cytosol] + Lyso-PI(16:1(9Z)/0:0) [Extracellular Space] + Adenosine triphosphate [Cytosol] + Water [Cytosol] + Lyso-PI(16:1(11Z)/0:0) [Extracellular Space] + Adenosine triphosphate [Cytosol] + Water [Cytosol] + Lyso-PI(18:0/0:0) [Extracellular Space] + Adenosine triphosphate [Cytosol] + Water [Cytosol] + Lyso-PI(18:1(9Z)/0:0) [Extracellular Space] + Adenosine triphosphate [Cytosol] + Water [Cytosol] + Lyso-PI(18:2(9Z,11Z)/0:0) [Extracellular Space] + Adenosine triphosphate [Cytosol] + Water [Cytosol] + Lyso-PI(20:4(5Z,8Z,11Z,14Z)/0:0) [Extracellular Space] + Adenosine triphosphate [Cytosol] + Water [Cytosol] => Lyso-PI(14:0/0:0) [Cytosol] + Adenosine diphosphate [Cytosol] + Phosphate [Cytosol] + Lyso-PI(16:0/0:0) [Cytosol] + Adenosine diphosphate [Cytosol] + Phosphate [Cytosol] + Lyso-PI(10:0/0:0) [Cytosol] + Adenosine diphosphate [Cytosol] + Phosphate [Cytosol] + Lyso-PI(16:1(9Z)/0:0) [Cytosol] + Adenosine diphosphate [Cytosol] + Phosphate [Cytosol] + Lyso-PI(16:1(11Z)/0:0) [Cytosol] + Adenosine diphosphate [Cytosol] + Phosphate [Cytosol] + Lyso-PI(18:0/0:0) [Cytosol] + Adenosine diphosphate [Cytosol] + Phosphate [Cytosol] + Lyso-PI(18:1(9Z)/0:0) [Cytosol] + Adenosine diphosphate [Cytosol] + Phosphate [Cytosol] + Lyso-PI(18:2(9Z,11Z)/0:0) [Cytosol] + Adenosine diphosphate [Cytosol] + Phosphate [Cytosol] + Lyso-PI(20:4(5Z,8Z,11Z,14Z)/0:0) [Cytosol] + Adenosine diphosphate [Cytosol] + Phosphate [Cytosol]; enzyme in Cell Membrane
Lyso-PS(0:0/14:0) [Extracellular Space] + Adenosine triphosphate [Cytosol] + Water [Cytosol] + Lyso-PS(0:0/16:0) [Extracellular Space] + Adenosine triphosphate [Cytosol] + Water [Cytosol] + Lyso-PS(0:0/10:0) [Extracellular Space] + Adenosine triphosphate [Cytosol] + Water [Cytosol] + Lyso-PS(0:0/16:1(9Z)) [Extracellular Space] + Adenosine triphosphate [Cytosol] + Water [Cytosol] + Lyso-PS(0:0/16:1(11Z)) [Extracellular Space] + Adenosine triphosphate [Cytosol] + Water [Cytosol] + Lyso-PS(0:0/18:0) [Extracellular Space] + Adenosine triphosphate [Cytosol] + Water [Cytosol] + Lyso-PS(0:0/18:1(9Z)) [Extracellular Space] + Adenosine triphosphate [Cytosol] + Water [Cytosol] + Lyso-PS(0:0/18:2(9Z,11Z)) [Extracellular Space] + Adenosine triphosphate [Cytosol] + Water [Cytosol] + Lyso-PS(0:0/20:4(5Z,8Z,11Z,14Z)) [Extracellular Space] + Adenosine triphosphate [Cytosol] + Water [Cytosol] => Lyso-PS(0:0/14:0) [Cytosol] + Adenosine diphosphate [Cytosol] + Phosphate [Cytosol] + Lyso-PS(0:0/16:0) [Cytosol] + Adenosine diphosphate [Cytosol] + Phosphate [Cytosol] + Lyso-PS(0:0/10:0) [Cytosol] + Adenosine diphosphate [Cytosol] + Phosphate [Cytosol] + Lyso-PS(0:0/16:1(9Z)) [Cytosol] + Adenosine diphosphate [Cytosol] + Phosphate [Cytosol] + Lyso-PS(0:0/16:1(11Z)) [Cytosol] + Adenosine diphosphate [Cytosol] + Phosphate [Cytosol] + Lyso-PS(0:0/18:0) [Cytosol] + Adenosine diphosphate [Cytosol] + Phosphate [Cytosol] + Lyso-PS(0:0/18:1(9Z)) [Cytosol] + Adenosine diphosphate [Cytosol] + Phosphate [Cytosol] + Lyso-PS(0:0/18:2(9Z,11Z)) [Cytosol] + Adenosine diphosphate [Cytosol] + Phosphate [Cytosol] + Lyso-PS(0:0/20:4(5Z,8Z,11Z,14Z)) [Cytosol] + Adenosine diphosphate [Cytosol] + Phosphate [Cytosol]; enzyme in Cell Membrane
Adenosine triphosphate [Cytosol] + Water [Cytosol] + Lyso-PI(0:0/14:0) [Extracellular Space] + Adenosine triphosphate [Cytosol] + Water [Cytosol] + Lyso-PI(0:0/16:0) [Extracellular Space] + Adenosine triphosphate [Cytosol] + Water [Cytosol] + Lyso-PI(0:0/10:0) [Extracellular Space] + Adenosine triphosphate [Cytosol] + Water [Cytosol] + Lyso-PI(0:0/16:1(9Z)) [Extracellular Space] + Adenosine triphosphate [Cytosol] + Water [Cytosol] + Lyso-PI(0:0/16:1(11Z)) [Extracellular Space] + Adenosine triphosphate [Cytosol] + Water [Cytosol] + Lyso-PI(0:0/18:0) [Extracellular Space] + Adenosine triphosphate [Cytosol] + Water [Cytosol] + Lyso-PI(0:0/18:1(9Z)) [Extracellular Space] + Adenosine triphosphate [Cytosol] + Water [Cytosol] + Lyso-PI(0:0/18:2(9Z,11Z)) [Extracellular Space] + Adenosine triphosphate [Cytosol] + Water [Cytosol] + Lyso-PI(0:0/20:4(5Z,8Z,11Z,14Z)) [Extracellular Space] => Adenosine diphosphate [Cytosol] + Phosphate [Cytosol] + Lyso-PI(0:0/14:0) [Cytosol] + Adenosine diphosphate [Cytosol] + Phosphate [Cytosol] + Lyso-PI(0:0/16:0) [Cytosol] + Adenosine diphosphate [Cytosol] + Phosphate [Cytosol] + Lyso-PI(0:0/10:0) [Cytosol] + Adenosine diphosphate [Cytosol] + Phosphate [Cytosol] + Lyso-PI(0:0/16:1(9Z)) [Cytosol] + Adenosine diphosphate [Cytosol] + Phosphate [Cytosol] + Lyso-PI(0:0/16:1(11Z)) [Cytosol] + Adenosine diphosphate [Cytosol] + Phosphate [Cytosol] + Lyso-PI(0:0/18:0) [Cytosol] + Adenosine diphosphate [Cytosol] + Phosphate [Cytosol] + Lyso-PI(0:0/18:1(9Z)) [Cytosol] + Adenosine diphosphate [Cytosol] + Phosphate [Cytosol] + Lyso-PI(0:0/18:2(9Z,11Z)) [Cytosol] + Adenosine diphosphate [Cytosol] + Phosphate [Cytosol] + Lyso-PI(0:0/20:4(5Z,8Z,11Z,14Z)) [Cytosol]; enzyme in Cell Membrane
Adenosine triphosphate [Extracellular Space] + Water [Extracellular Space] + LysoPC(10:0/0:0) [Extracellular Space] => Adenosine diphosphate [Cytosol] + Phosphate [Cytosol] + LysoPC(10:0/0:0) [Cytosol]; enzyme in Cell Membrane
Adenosine triphosphate [Extracellular Space] + Water [Extracellular Space] + LysoPC(16:1(11Z)/0:0) [Extracellular Space] => Adenosine diphosphate [Cytosol] + Phosphate [Cytosol] + LysoPC(16:1(11Z)/0:0) [Cytosol]; enzyme in Cell Membrane
Adenosine triphosphate [Extracellular Space] + Water [Extracellular Space] + LysoPC(18:2(9Z,11Z)/0:0) [Extracellular Space] => Adenosine diphosphate [Cytosol] + Phosphate [Cytosol] + LysoPC(18:2(9Z,11Z)/0:0) [Cytosol]; enzyme in Cell Membrane

## Subunits
Phospholipid-transporting ATPase DNF1 (DNF1, UniProt P32660), EC 3.6.3.1. This magnesium-dependent enzyme catalyzes the hydrolysis of ATP coupled with the transport of phospholipids.
Phospholipid-transporting ATPase DNF2 (DNF2, UniProt Q12675), EC 3.6.3.1. This magnesium-dependent enzyme catalyzes the hydrolysis of ATP coupled with the transport of phospholipids. Required for protein transport from Golgi to vacuoles.
Alkylphosphocholine resistance protein LEM3 (LEM3, UniProt P42838). Involved in the asymmetrical organization of phosphatidylethanolamine in the plasma membrane.